Reaction: L-leucine (MNXM1106761) [side 1] + L-cysteine (MNXM738068) [side 2] = L-leucine (MNXM1106761) [side 2] + L-cysteine (MNXM738068) [side 1]
Mass and charge balanced. Transport between compartments.

The same reaction in each source database:
- BiGG: L-Cysteine [cytosol] + L-Leucine [extracellular] = L-Leucine [cytosol] + L-Cysteine [extracellular]
- VMH: L-cysteine [extracellular] + L-leucine [cytosol] => L-cysteine [cytosol] + L-leucine [extracellular]

Names: Amino Acid-Polyamine-Organocation (APC)
EC numbers: 2.A.3.8.1
Source identifiers: BiGG r1635, VMH r1635
MetaNetX MNXR105581
